Bone Progenitors Pull the Strings on the Early Metabolic Rewiring Occurring in Prostate Cancer Cells
Bone Progenitors Pull the Strings on the Early Metabolic Rewiring Occurring in Prostate Cancer Cells. Pablo Sanchis, et al. Cancers (Basel). 2022 May;14(9):2083. PMC9104818, F5

Regulation of the lipidic signature by the bone’s transcriptome and secretome. Mech-anistic model by which dysregulations in the bone cells’ transcriptome and secretome under co-culture with PC3 cells may be regulating the expression/activity of the tumor-associated PKA gene, a potential driver of the lipid-associated signature, which in turn increases the expression of SLC16A1, VDR, GPX1, PPARA and PAPSS2, thus shaping the metabolic phenotype of metastatic PCa. Networks from the Ingenuity Pathway Analysis (IPA) of the transcriptomes of MC3T3 (pre-osteoblasts) or Raw264.7 (pre-osteoclasts) cells co-cultured with PC3 (upper panel). Bone proteins identified by mass spectrometry of the conditioned media (CM) of MC3T3 or Raw264.7 cells co-cultured with PC3 cells (medium panel). Enriched network from the IPA of genes dysregulated in PC3 co-cultured with MC3T3 and Raw264.7 cells (lower panel). Upregulated genes (red), downregulated genes (light blue), upstream regulators (pink), proteins secreted by osteoblasts (purple), proteins secreted by osteo-clasts (light green), proteins secreted by osteoblasts and osteoclasts (green), molecules proposed by the IPA (gray).

Possible Homo sapiens genes, matched automatically to the figure's text: PTBP1, PTPRN, STYX, TTYH3, PLOD3, OTUD5, TNFAIP2, CLP1, UXS1, CFL2, HSPD1, INS, SPG11, LGALS1, SM2, CD36, TNFSF13, TPP1, BID, COMP, MOAP1, VAV3, CCN2, SPARC, XDH, TRAM2, EPHX2, POSTN, KDM3B, EHHADH, VEGFA, CREBBP, SHANK1, ZC3H11A, DLGAP2, PIK3CG, ITGAM, TGFBI, PLEKHG2, TUBG2, DYNLRB1, KBTBD11, SYNGAP1, RALGAPA2, MX1, BCAR3, DZIP1, CACNA2D1, PRKACB, PRKACA, FN1, PRKAR2A, SLC16A1-AS1, SDC4, PITPNM2, CDC50A, SMAD4, SMAD2, SMAD3, GPX1, BNIP3L, FAM20C, CST3, ECM2, CPNE1, CCPG1, SRI, MAGI2, NARS1, C3, MAGEB2, SEMA4C, LUM, CXXC4, ARSA, GAN, KIRREL3, MRC2, IFFO1, ADAMTS4, VDR, DBT, RPP40, HERC2, PPARA, SLC24A3, HK2, CHUK, NGF, RUNX1, RASSF2, SLC36A1, RAN, PCNX3, BCL3, ATF4, NFIL3, SGPP1, AHSG, COG4, ESPN, DEPDC5, C4A, EPO, SOD2, TMEM184A, PIM3, SHC1, FKBP10, SORCS2
